Neomycin F (cpd17814) in ModelSEED biochemistry

formula C23H50N5O14, charge 5; SMILES [NH3+]C[C@H]1O[C@H](O[C@H]2[C@@H](O)[C@H](O[C@@H]3[C@@H](O)[C@H]([NH3+])C[C@H]([NH3+])[C@H]3O[C@H]3O[C@H](CO)[C@@H](O)[C@H](O)[C@H]3[NH3+])O[C@@H]2CO)[C@H]([NH3+])[C@@H](O)[C@@H]1O; InChIKey UOZODPSAJZTQNH-VZXHOKRSSA-S

Synonyms: Paromomycin II; aminosidine; humatin; monomycin; paromomycin

KEGG C17712; MetaCyc CPD-14177

Formed in:
- H2O [inside] + ATP [inside] + Neomycin F [inside] => ADP [inside] + Phosphate [inside] + H+ [inside] + Neomycin F [outside] (rxn18811, EC 3.6.3.44)
Consumed in:
- 2-Oxoglutarate + Neomycin F <=> L-Glutamate + 6'''-oxoparomomycin (rxn23472, EC 2.6.1.-)